EC 2.8.2.2: alcohol sulfotransferase (BRENDA) (part 4 of 6)
Application in Homo sapiens: medicine (isoenzyme EST plays important roles in regulating the in situ production of estrogens in breast carcinoma tissue, immunoreactivity of the enzymes is a potent prognostic factor for cancer) [Suzuki 2003]; medicine (diagnostic of liver diseases, in chronic hepatitis the immunopositive area of DHEA-ST is significantly increased compared to normal liver) [Narasaka 2000]; medicine (hEST1 involved in the production of stable precursors for local steroid biosynthesis or in activation of promutagenic estrogen metabolites into carcinogens) [Faucher 2002]; diagnostics (EST expression is a prognostic factor in breast cancer) [Reich 2007]; synthesis (cytosolic sulfotransferases (SULTs) acting as phase II metabolic enzymes can be used in the sulfonation of small molecules by transferring a sulfonate group from the unique co-factor 3'-phosphoadenosine 5'-phosphosulfate (PAPS) to the substrates) [Zhu 2019]; analysis (a modified variant of sulfotransferase assay employs permeabilized fission yeast cells (enzyme bags). A new and convenient SULT activity assay is based on the sulfation of a proluciferin compound, which is catalyzed by SULT1E1, SULT2A1, SULT4A1, and SULT6B1) [Sun 2020]; synthesis (generation of a complete set of recombinant fission yeast strains each expressing one of the 14 human SULT enzymes. The intracellular production of the cofactor 3'-phosphoadenosine 5'-phosphosulfate (PAPS) necessary for SULT activity is sufficiently high to support metabolite production) [Sun 2020]; medicine the HNF4alpha-SULT2B1b-CS axis represents a key endogenous mechanism to prevent uncontrolled gluconeogenesis. Thiocholesterol may be used as a therapeutic agent to manage hyperglycemia [Bi 2018]
Names used in Homo sapiens: DHEA-ST [Comer 1993, Li 1999, Meloche 2002]; DHEA ST [Barker 1994, Falany 1995, Kudlacek 1997]; hydroxysteroid sulfotransferase ST2A3 (also variously named as SULT2A1 or human DHEA-ST) [Li 1999]; iodothyronine sulfotransferase [Li 1999]; hEST1 [Faucher 2002]; type 1 estrogen sulfotransferase [Faucher 2002]; SULT2A1 [Meloche 2002, Apak 2004, Fang 2005, Fuda 2007, Chen 2007, Gulcan 2008, Fang 2007, Lu 2008, Ekuase 2014, Ekuase 2016, Bansal 2016, Zhu 2019, Yip 2018, Parker 2018, Rizner 2016b, Bansal 2019]; SULT2A1 (previously DHEA-ST) [Nishiyama 2002]; hydroxysteroid sulfotransferase SULT2A1 [Apak 2004]; SULT1A1 [Stanley 2005]; SULT1A3 [Stanley 2005]; hydroxysteroid sulfotransferase [Fang 2005, Ji 2007, Gulcan 2008, Fang 2007, Yang 2013, Ekuase 2014]; the enzyme belongs to the SULT2 family [He 2006, Falany 2006]; sulfotransferase 2B1b [He 2006]; SULT2B1 [He 2006, Ji 2007, Falany 2006, Rizner 2016a, Yip 2018, Rizner 2016b]; sulphotransferase [Meinl 2006]; SULT1B1 [Meinl 2006, Allali-Hassani 2007]; cholesterol sulfotransferase [Fuda 2007, Feng 2017, Vickman 2019, Bi 2018]; cf. EC 2.8.2.15 [Fuda 2007, Gulcan 2008]; steroid/sterol sulfotransferase [Fuda 2007]; SULT2B1a [Fuda 2007]; SULT2B1b [Fuda 2007, Yang 2013, Feng 2017, Vickman 2019, Bi 2018]; SULT2B1 is a member of the cytosolic SULT gene family [Ji 2007]; cytosolic sulfotransferase [Allali-Hassani 2007]; SULT [Allali-Hassani 2007]; dehydroepiandrosterone sulfotransferase [Chen 2007, Harris 2007, Lu 2008]; SULT 2A1 [Harris 2007]; EST [Reich 2007]; estrogen sulfotransferase [Reich 2007]; sulfotransferase 2A1 [Ekuase 2016, Bansal 2016, Zhu 2019, Bansal 2019]; SULT1A1 (isoform) [Zhang 2016]; SULT1A2 (isoform) [Zhang 2016]; SULT1B1 (isoform) [Zhang 2016]; HST (UniProt) [Zhu 2019]; hSULT2A1 [Zhu 2019]; hydroxysteroid (UniProt) [Zhu 2019]; SULT6B1 [Sun 2020]; alcohol/hydroxysteroid sulfotransferase [Parker 2018]; steroid sulfotransferase [Parker 2018]; SULT2B1a (isozyme) [Rizner 2016b]; SULT2B1b (isozyme) [Rizner 2016b]; see also EC 2.8.2.14 [Bansal 2019]
Organism in Homo sapiens: human [Rehse 2002]

Protein in Rattus norvegicus: rat; Wistar, female [Ryan 1976]; rat; Sprague-Dawley, female [Lyon 1980, Lyon 1981, Chen 1996]; rat [Strott 1996, Rearick 2001]; Sult2a6 (P22789) [Sheng 2001]; studied in [Chen 2005, Apak 2004, Maiti 2015, Shao 2015]; Sult2b1 (Q29YR5) (Sult2b1 (Q29YR5): isoform SULT2B1a; Sult2b1 (Q29YR5): isoform SULT2B1b; Sult2b1 (Q29YR5): SULT2B1; Sprague-Dawley rats, gene SULT2B1, isozymes SULT2B1a and SULT2B1b as a result of an alternative exon I) [Kohjitani 2005]; Sult2b1 (Q29YR5) [Falany 2006]
Natural substrates and products in Rattus norvegicus: 3'-phosphoadenylylsulfate + dehydroepiandrosterone <=> adenosine 3',5'-bisphosphate + dehydroepiandrosterone 3-sulfate [Ryan 1976, Lyon 1980, Lyon 1981, Chen 1996, Strott 1996, Rearick 2001, Sheng 2001]; 3'-phosphoadenylyl sulfate + cholesterol -> adenosine 3',5'-bisphosphate + cholesteryl 3-sulfate [Kohjitani 2005]; 3'-phosphoadenylyl sulfate + dehydroepiandrosterone -> adenosine 3',5'-bisphosphate + dehydroepiandrosterone 3-sulfate [Kohjitani 2005, Falany 2006]; 3'-phosphoadenylyl sulfate + pregnenolone -> adenosine 3',5'-bisphosphate + pregnenolone 3-sulfate [Kohjitani 2005]; 3'-phosphoadenylyl sulfate + an alcohol -> adenosine 3',5'-bisphosphate + an alkyl sulfate [Maiti 2015]
Substrates and products in Rattus norvegicus: 3'-phosphoadenylylsulfate + 1-butanol <=> adenosine 3',5'-bisphosphate + 1-butanoyl sulfate (relative activity 7%) [Ryan 1976]; 3'-phosphoadenylylsulfate + 11-deoxycorticosterone <=> adenosine 3',5'-bisphosphate + 11-deoxycorticosterone sulfate [Ryan 1976, Lyon 1980, Lyon 1981]; 3'-phosphoadenylylsulfate + 11-deoxycorticosterone <=> adenosine 3',5'-bisphosphate + 11-deoxycorticosterone sulfate (relative activity 10%) [Ryan 1976]; 3'-phosphoadenylylsulfate + 3alpha-hydroxy-5beta-androstan-17-one -> adenosine 3',5'-bisphosphate + 5beta-androstan-17-one 3-sulfate (relative activity 5%) [Ryan 1976]; 3'-phosphoadenylylsulfate + 3beta,17alpha-dihydroxy-pregn-5-ene-20-one <=> adenosine 3',5'-bisphosphate + ? (relative activity 4%) [Ryan 1976]; 3'-phosphoadenylylsulfate + 3beta-hydroxy-5beta-androstan-17-one <=> adenosine 3',5'-bisphosphate + 5beta-androstan-17-one 3-sulfate (relative activity 45%) [Ryan 1976]; 3'-phosphoadenylylsulfate + 5alpha-androstane-3alpha,17beta-diol <=> adenosine 3',5'-bisphosphate + ? (relative activity 20%) [Ryan 1976]; 3'-phosphoadenylylsulfate + 5alpha-androstane-3beta,17beta-diol <=> adenosine 3',5'-bisphosphate + ? (relative activity 83%) [Ryan 1976]; 3'-phosphoadenylylsulfate + 5alpha-pregnane-3beta,20alpha-diol <=> adenosine 3',5'-bisphosphate + ? (relative activity 86%) [Ryan 1976]; 3'-phosphoadenylylsulfate + 5beta-androstane-3alpha,17beta-diol <=> adenosine 3',5'-bisphosphate + ? (relative activity 7%) [Ryan 1976]; 3'-phosphoadenylylsulfate + alpha-naphthol <=> adenosine 3',5'-bisphosphate + alpha-naphthyl sulfate (relative activity 4%) [Ryan 1976]; 3'-phosphoadenylylsulfate + androst-5-en-3beta,17beta-diol -> adenosine 3',5'-bisphosphate + androst-5-en-3beta,17beta-diol sulfate [Ryan 1976]; 3'-phosphoadenylylsulfate + androsterone <=> adenosine 3',5'-bisphosphate + 5alpha-androstan-17-one 3-sulfate (3alpha-hydroxy-5alpha-androstan-17-one) [Ryan 1976]; 3'-phosphoadenylylsulfate + androsterone <=> adenosine 3',5'-bisphosphate + 5alpha-androstan-17-one 3-sulfate (relative activity 53%) [Ryan 1976]; 3'-phosphoadenylylsulfate + corticosterone <=> adenosine 3',5'-bisphosphate + corticosterone sulfate (relative activity 6%) [Ryan 1976]; 3'-phosphoadenylylsulfate + epiandrosterone <=> adenosine 3',5'-bisphosphate + 5alpha-androstan-17-one 3-sulfate (3beta-hydroxy-5alpha-androstan-17-one) [Ryan 1976]; 3'-phosphoadenylylsulfate + L-tyrosinemethyl ester <=> adenosine 3',5'-bisphosphate + ? (relative activity 9%) [Ryan 1976]
Substrates and products in Rattus norvegicus: 3'-phosphoadenylylsulfate + pregnenolone <=> adenosine 3',5'-bisphosphate + 5-pregnen-20-one 3-sulfate (relative activity 61%) [Ryan 1976]; 3'-phosphoadenylylsulfate + pregnenolone <=> adenosine 3',5'-bisphosphate + 5-pregnen-20-one 3-sulfate (3beta-hydroxy-5-pregnen-20-one) [Ryan 1976]; 3'-phosphoadenylylsulfate + testosterone <=> adenosine 3',5'-bisphosphate + testosterone 3-sulfate (relative activity 2%) [Ryan 1976]; inactive towards estrogens, cholesterol and ergocalciferol, maximum activity is observed when the steroid is of the allo-series and possesses a 3beta-hydroxyl and 17-oxo function, estrone, estradiol, cortisol, 11beta-hydroxy-pregn-4-ene-3-20-dione, beta-naphthol, alpha-naphthylamine, bilirubin and diethylstilbestrol are no substrates for the purified enzyme [Ryan 1976]; 3'-phosphoadenylylsulfate + 1-butanol <=> adenosine 3',5'-bisphosphate + 1-butanoyl sulfate [Lyon 1980, Lyon 1981, Chen 1996]; 3'-phosphoadenylylsulfate + 1-hexanol <=> adenosine 3',5'-bisphosphate + 1-hexyl sulfate [Lyon 1980, Chen 1996]; 3'-phosphoadenylylsulfate + 1-pentanol <=> adenosine 3',5'-bisphosphate + 1-pentyl sulfate [Lyon 1980, Chen 1996]; 3'-phosphoadenylylsulfate + 1-propanol <=> adenosine 3',5'-bisphosphate + 1-propyl sulfate [Lyon 1980, Chen 1996]; 3'-phosphoadenylylsulfate + 2-propanol <=> adenosine 3',5'-bisphosphate + 2-propyl sulfate [Lyon 1980, Lyon 1981]; 3'-phosphoadenylylsulfate + 3-methyl-1-butanol <=> adenosine 3',5'-bisphosphate + 3-methyl-1-butyl sulfate [Lyon 1980]; 3'-phosphoadenylylsulfate + aldosterone <=> adenosine 3',5'-bisphosphate + aldosterone sulfate [Lyon 1980, Lyon 1981]; 3'-phosphoadenylylsulfate + beta-estradiol <=> adenosine 3',5'-bisphosphate + beta-estradiol 3-O-sulfate [Lyon 1980, Lyon 1981]; 3'-phosphoadenylylsulfate + corticosterone <=> adenosine 3',5'-bisphosphate + corticosterone sulfate [Lyon 1980, Lyon 1981]; 3'-phosphoadenylylsulfate + cortisol <=> adenosine 3',5'-bisphosphate + cortisol sulfate [Lyon 1980, Lyon 1981]; 3'-phosphoadenylylsulfate + cortisone <=> adenosine 3',5'-bisphosphate + cortisone sulfate [Lyon 1980]; 3'-phosphoadenylylsulfate + estriol <=> adenosine 3',5'-bisphosphate + estriol sulfate (poor substrate, relative activity 8% with beta-estradiol as 100%) [Lyon 1980]; 3'-phosphoadenylylsulfate + ethanol <=> adenosine 3',5'-bisphosphate + ethyl sulfate [Lyon 1980, Lyon 1981]; 3'-phosphoadenylylsulfate + methanol <=> adenosine 3',5'-bisphosphate + methyl sulfate [Lyon 1980]
Substrates and products in Rattus norvegicus: 3'-phosphoadenylylsulfate + testosterone <=> adenosine 3',5'-bisphosphate + testosterone 3-sulfate [Lyon 1980]; specificity of the enzyme is not limited to hydroxysteroids, a wide range of alcohols serve as sulfate acceptors [Lyon 1980]; 3'-phosphoadenylylsulfate + amyl alcohol <=> adenosine 3',5'-bisphosphate + amyl sulfate [Lyon 1981]; 3'-phosphoadenylylsulfate + androst-5-en-3beta,17alpha-diol <=> adenosine 3',5'-bisphosphate + ? [Lyon 1981]; 3'-phosphoadenylylsulfate + ascorbic acid <=> adenosine 3',5'-bisphosphate + ? [Lyon 1981]; 3'-phosphoadenylylsulfate + chloramphenicol <=> adenosine 3',5'-bisphosphate + ? [Lyon 1981]; 3'-phosphoadenylylsulfate + D-propranolol <=> adenosine 3',5'-bisphosphate + ? [Lyon 1981]; 3'-phosphoadenylylsulfate + dehydroepiandrosterone <=> adenosine 3',5'-bisphosphate + dehydroepiandrosterone 3-sulfate (3beta-hydroxyandrost-5-en-17-one) [Lyon 1981]; 3'-phosphoadenylylsulfate + ephedrine <=> adenosine 3',5'-bisphosphate + ephedrine sulfate [Lyon 1981]; 3'-phosphoadenylylsulfate + hydrocortisone <=> adenosine 3',5'-bisphosphate + hydrocortisone sulfate [Lyon 1981]; 3'-phosphoadenylylsulfate + isoamyl alcohol <=> adenosine 3',5'-bisphosphate + isoamyl sulfate [Lyon 1981]; 3'-phosphoadenylylsulfate + L-propranolol <=> adenosine 3',5'-bisphosphate + ? [Lyon 1981]; 3'-phosphoadenylylsulfate + ouabain <=> adenosine 3',5'-bisphosphate + ? [Lyon 1981]; 3'-phosphoadenylylsulfate + retinol <=> adenosine 3',5'-bisphosphate + retinol sulfate [Lyon 1981]; 3'-phosphoadenylylsulfate + testosterone <=> adenosine 3',5'-bisphosphate + testosterone 3-sulfate (17beta-hydroxyandrost-4-en-3-one) [Lyon 1981]; does not utilize cholesterol, 2-naphthylamine, 2-naphthol, taurolithocholic acid, estrone, progesterone and N-hydroxy-2-acetylaminofluorene as sulfate acceptors [Lyon 1981]; 3'-phosphoadenylylsulfate + (R)-(-)-2-heptanol <=> adenosine 3',5'-bisphosphate + (R)-(-)-2-heptyl sulfate [Chen 1996]; 3'-phosphoadenylylsulfate + (S)-(+)-2-heptanol <=> adenosine 3',5'-bisphosphate + (S)-(+)-2-heptyl sulfate [Chen 1996]; 3'-phosphoadenylylsulfate + 1-decanol <=> adenosine 3',5'-bisphosphate + 1-decyl sulfate [Chen 1996]; 3'-phosphoadenylylsulfate + 1-dodecanol <=> adenosine 3',5'-bisphosphate + 1-dodecyl sulfate [Chen 1996]; 3'-phosphoadenylylsulfate + 1-heptanol <=> adenosine 3',5'-bisphosphate + 1-heptyl sulfate [Chen 1996]; 3'-phosphoadenylylsulfate + 1-methylcyclohexanol <=> adenosine 3',5'-bisphosphate + 1-methylcyclohexyl sulfate [Chen 1996]
Substrates and products in Rattus norvegicus: 3'-phosphoadenylylsulfate + 1-nonanol <=> adenosine 3',5'-bisphosphate + 1-nonyl sulfate [Chen 1996]; 3'-phosphoadenylylsulfate + 1-octanol <=> adenosine 3',5'-bisphosphate + 1-octyl sulfate [Chen 1996]; 3'-phosphoadenylylsulfate + 1-tetradecanol <=> adenosine 3',5'-bisphosphate + 1-tetradecyl sulfate [Chen 1996]; 3'-phosphoadenylylsulfate + 1-undecanol <=> adenosine 3',5'-bisphosphate + 1-undecyl sulfate [Chen 1996]; 3'-phosphoadenylylsulfate + 2-methyl-2-hexanol <=> adenosine 3',5'-bisphosphate + 1,1-dimethylpentyl sulfate [Chen 1996]; 3'-phosphoadenylylsulfate + 3-ethyl-3-pentanol <=> adenosine 3',5'-bisphosphate + 3-ethyl-3-pentyl sulfate [Chen 1996]; 3'-phosphoadenylylsulfate + 4-butylbenzyl alcohol <=> adenosine 3',5'-bisphosphate + 4-butylbenzyl sulfate [Chen 1996]; 3'-phosphoadenylylsulfate + 4-ethylbenzyl alcohol <=> adenosine 3',5'-bisphosphate + 4-ethylbenzyl sulfate [Chen 1996]; 3'-phosphoadenylylsulfate + 4-heptanol <=> adenosine 3',5'-bisphosphate + 4-heptyl sulfate [Chen 1996]; 3'-phosphoadenylylsulfate + 4-heptylbenzyl alcohol <=> adenosine 3',5'-bisphosphate + 4-heptylbenzyl sulfate [Chen 1996]; 3'-phosphoadenylylsulfate + 4-hexylbenzyl alcohol <=> adenosine 3',5'-bisphosphate + 4-hexylbenzyl sulfate [Chen 1996]; 3'-phosphoadenylylsulfate + 4-methylbenzyl alcohol <=> adenosine 3',5'-bisphosphate + 4-methylbenzyl sulfate [Chen 1996]; 3'-phosphoadenylylsulfate + 4-octylbenzyl alcohol <=> adenosine 3',5'-bisphosphate + 4-octylbenzyl sulfate [Chen 1996]; 3'-phosphoadenylylsulfate + 4-pentylbenzyl alcohol <=> adenosine 3',5'-bisphosphate + 4-pentylbenzyl sulfate [Chen 1996]; 3'-phosphoadenylylsulfate + 4-propylbenzyl alcohol <=> adenosine 3',5'-bisphosphate + 4-propylbenzyl sulfate [Chen 1996]; 3'-phosphoadenylylsulfate + 7-hydroxymethyl-12-methylbenz[a]anthracene -> adenosine 3',5'-bisphosphate + ? (carcinogen) [Chen 1996]; 3'-phosphoadenylylsulfate + benzyl alcohol <=> adenosine 3',5'-bisphosphate + benzyl sulfate [Chen 1996]; 3'-phosphoadenylylsulfate + cis-4-methylcyclohexanol <=> adenosine 3',5'-bisphosphate + cis-4-methylcyclohexyl sulfate [Chen 1996]; 3'-phosphoadenylylsulfate + cyclohexylmethanol <=> adenosine 3',5'-bisphosphate + cyclohexylmethyl sulfate [Chen 1996]; 3'-phosphoadenylylsulfate + trans-4-methylcyclohexanol <=> adenosine 3',5'-bisphosphate + trans-4-methylcyclohexyl sulfate [Chen 1996]; 3'-phosphoadenylylsulfate + tridecan-1-ol <=> adenosine 3',5'-bisphosphate + tridecyl sulfate [Chen 1996]
Substrates and products in Rattus norvegicus: major form of sulfotransferase, catalyzes the formation of genotoxic and carcinogenic sulfuric acid esters from hydroxymethyl polycyclic aromatic hydrocarbons [Chen 1996]; cholesterol, phenol, 4-aminophenol, 2-aminophenol, 3-aminophenol, hydroquinone, 1-naphthol, 2-naphthol, 4-acetamidophenol. pentachlorophenol, m-cresol, p-cresol, 4-ethylphenol, 4-propylphenol, 4-sec-butylphenol, 4-octylphenol, 4-dodecylphenol, 9-phenanthrol, and estrone are no substrates [Chen 1996]; 3'-phosphoadenylyl sulfate + 3beta,20beta-pregnenediol -> ? [Rearick 2001]; 3'-phosphoadenylylsulfate + cholesterol <=> adenosine 3',5'-bisphosphate + cholesterol sulfate [Rearick 2001]; 3'-phosphoadenylylsulfate + pregn-5-ene-3beta,20beta-diol <=> adenosine 3',5'-bisphosphate + (3alpha,20S)-20-hydroxypregn-5-en-3-yl sulfate [Rearick 2001]; 3'-phosphoadenylylsulfate + pregnenolone <=> adenosine 3',5'-bisphosphate + 5-pregnen-20-one 3-sulfate [Rearick 2001]; 3beta-hydroxysteroids with a DELTA5 double bond serve as substrates while androgens, estrogens, corticosteroids, p-nitrophenol and 3,4-dihydroxyphenylalanine do not serve as substrates [Rearick 2001]; 3'-phosphoadenylylsulfate + (R)-(+)-1-phenyl-1-heptanol -> adenosine 3',5'-bisphosphate + (R)-(+)-1-phenyl-1-heptyl sulfate [Sheng 2001]; 3'-phosphoadenylylsulfate + (S)-(-)-1-phenyl-1-heptanol <=> adenosine 3',5'-bisphosphate + (S)-(-)-1-phenyl-1-heptyl sulfate [Sheng 2001]; 3'-phosphoadenylylsulfate + 7-hydroxymethyl-12-methylbenz[a]anthracene -> adenosine 3',5'-bisphosphate + ? [Sheng 2001]; 3'-phosphoadenylylsulfate + 7-hydroxymethyl-12-methylbenz[a]anthracene -> adenosine 3',5'-bisphosphate + 7-hydroxymethyl-12-methylbenz[a]anthracene sulfate [Sheng 2001]; 3'-phosphoadenylylsulfate + R-(+)-1-naphthyl-1-ethanol -> adenosine 3',5'-bisphosphate + ? [Sheng 2001]; (S)-(-)-1-naphthyl-1-ethanol is not a substrate for STa [Sheng 2001]; 3'-phosphoadenylylsulfate + dehydroepiandrosterone -> adenosine 3',5'-bisphosphate + dehydroepiandrosterone 3-sulfate [Chen 2005, Shao 2015]; 3'-phosphoadenylylsulfate + E-(+)-alpha-hydroxytamoxifen -> adenosine 3',5'-bisphosphate + sulfuric acid mono-[(E)-4-[4-(2-dimethylaminoethoxy)-phenyl]-3,4-diphenylbut-3-enyl] ester (E-(+)-alpha-hydroxytamoxifen is the only substrate, E-(-)-alpha-hydroxytamoxifen, Z-(+)-alpha-hydroxytamoxifen and Z-(-)-alpha-hydroxytamoxifen inhibit sulfation of E-(+)-alpha-hydroxytamoxifen) [Apak 2004]; 3'-phosphoadenylylsulfate + cholesterol -> adenosine 3',5'-bisphosphate + ? (activity is higher than with pregnenolone, isoform SULT2B1b) [Kohjitani 2005]
Substrates and products in Rattus norvegicus: 3'-phosphoadenylylsulfate + cholesterol -> adenosine 3',5'-bisphosphate + ? (poor activity, isoform SULT2B1a) [Kohjitani 2005]; 3'-phosphoadenylylsulfate + pregnenolone -> adenosine 3',5'-bisphosphate + ? (isoform SULT2B1a) [Kohjitani 2005]; 3'-phosphoadenylylsulfate + pregnenolone -> adenosine 3',5'-bisphosphate + ? (isoform SULT2B1b) [Kohjitani 2005]; no activity with dehydroepiandrosterone, isoform SULT2b1a [Kohjitani 2005]; no activity with dehydroepiandrosterone, isoform SULT2b1b [Kohjitani 2005]
Metals and ions in Rattus norvegicus: crude enzyme activity is markedly stimulated by divalent cations like Fe2+, Co2+ and Mn2+, this effect is not observed with purified enzyme [Ryan 1976]; Mg2+ [Kohjitani 2005]
Activators (+) in Rattus norvegicus: glutathione (activity of the purified enzyme is slightly enhanced) [Ryan 1976]; stimulated by nonionic detergents [Rearick 2001]
Inhibitors (-) in Rattus norvegicus: adenosine 3',5'-bisphosphate (enzyme appears to be highly suspectible to product inhibition) [Ryan 1976]; HgCl2 [Ryan 1976]; EDTA has no effect [Ryan 1976]; p-chloromercuribenzoate [Ryan 1976]; cholesterol is no inhibitor [Chen 1996]; adenosine 3',5'-bisphosphate (competitive inhibition) [Rearick 2001]; dehydroepiandrosterone (substrate inhibition) [Sheng 2001]; S-(-)-1-naphthyl-1-ethanol [Sheng 2001]; E-(-)-alpha-hydroxytamoxifen (inhibits sulfation of E-(+)-alpha-hydroxytamoxifen) [Apak 2004]; Z-(+)-alpha-hydroxytamoxifen (inhibits sulfation of E-(+)-alpha-hydroxytamoxifen) [Apak 2004]; Z-(-)-alpha-hydroxytamoxifen (inhibits sulfation of E-(+)-alpha-hydroxytamoxifen) [Apak 2004]
Ki in Rattus norvegicus: 0.003 mM for adenosine 3',5'-bisphosphate (pH 8.0, 37°C) [Ryan 1976]; 0.25 mM for (S)-(-)-1-naphthyl-1-ethanol (pH 5.5, 37°C) [Sheng 2001]
KM in Rattus norvegicus: 0.006 mM for dehydroepiandrosterone (pH 8.0, 37°C) [Ryan 1976]; 0.013 mM for 3'-phosphoadenylylsulfate (pH 8.0, 37°C) [Ryan 1976]; 0.012 mM for dehydroepiandrosterone [Lyon 1980]; 0.035 mM for beta-estradiol [Lyon 1980]; 0.07 mM for testosterone [Lyon 1980]; 0.17 mM for aldosterone (pH 7.5, 37°C) [Lyon 1980]; 0.29 mM for cortisol (pH 7.5, 37°C) [Lyon 1980]; 0.35 mM for estriol (pH 7.5, 37°C) [Lyon 1980]; 0.44 mM for cortisol (pH 7.5, 37°C) [Lyon 1980]; 0.52 mM for 11-deoxycorticosterone (pH 7.5, 37°C) [Lyon 1980]; 1 mM for Hexanol (pH 7.5, 37°C) [Lyon 1980]; 1.2 mM for 3-methyl-1-butanol (pH 7.5, 37°C) [Lyon 1980]; 1.7 mM for 1-Pentanol (pH 7.5, 37°C) [Lyon 1980]; 3 mM for 1-butanol [Lyon 1980]; 17 mM for 2-propanol (pH 7.5, 37°C) [Lyon 1980]; 24 mM for 1-propanol (pH 7.5, 37°C) [Lyon 1980]; 42 mM for ethanol [Lyon 1980]; 47 mM for ethanol (pH 7.5, 37°C) [Lyon 1980]; 0.012 mM for 3'-phosphoadenylylsulfate (pH 5.5, 37°C) [Lyon 1981]; 0.012 mM for dehydroepiandrosterone (pH 5.5, 37°C) [Lyon 1981]; 0.035 mM for beta-estradiol (pH 5.5, 37°C) [Lyon 1981]; 0.07 mM for testosterone (pH 5.5, 37°C) [Lyon 1981]; 0.29 mM for beta-estradiol (pH 5.5, 37°C) [Lyon 1981]; 1.2 mM for Isoamylalcohol (pH 5.5, 37°C) [Lyon 1981]; 1.7 mM for 1-amylalcohol (pH 5.5, 37°C) [Lyon 1981]; 3 mM for 1-butanol (pH 5.5, 37°C) [Lyon 1981]; 42 mM for ethanol (pH 5.5, 37°C) [Lyon 1981]; 0.07 mM for 4-methylbenzyl alcohol (pH 5.5, 37°C) [Chen 1996]; 0.07 mM for 4-butylbenzyl alcohol (pH 5.5, 37°C) [Chen 1996]; 0.1 mM for 3'-phosphoadenylylsulfate (pH 5.5, 37°C) [Chen 1996]; 0.12 mM for 4-pentylbenzyl alcohol (pH 5.5, 37°C) [Chen 1996]; 0.12 mM for (12-methyltetraphen-7-yl)methanol (pH 5.5, 37°C) [Chen 1996]; 0.16 mM for 4-butylbenzyl alcohol (pH 5.5, 37°C) [Chen 1996]; 0.19 mM for 4-heptylbenzyl alcohol (pH 5.5, 37°C) [Chen 1996]; 0.2 mM for 4-hexylbenzyl alcohol (pH 5.5, 37°C) [Chen 1996]; 0.23 mM for 1-Tetradecanol (pH 5.5, 37°C) [Chen 1996]; 0.23 mM for 1-tridecanol (pH 5.5, 37°C) [Chen 1996]; 0.26 mM for 1-undecanol (pH 5.5, 37°C) [Chen 1996]; 0.29 mM for 4-octylbenzyl alcohol (pH 5.5, 37°C) [Chen 1996]; 0.31 mM for 1-Decanol (pH 5.5, 37°C) [Chen 1996]; 0.33 mM for 1-Dodecanol (pH 5.5, 37°C) [Chen 1996]; 0.37 mM for 1-nonanol (pH 5.5, 37°C) [Chen 1996]; 0.4 mM for 4-propylbenzyl alcohol (pH 5.5, 37°C) [Chen 1996]; 0.67 mM for 4-Ethylbenzyl alcohol (pH 5.5, 37°C) [Chen 1996]; 0.77 mM for 1-Octanol (pH 5.5, 37°C) [Chen 1996]; 2 mM for cyclohexylmethanol (pH 5.5, 37°C) [Chen 1996]
KM in Rattus norvegicus: 2.19 mM for 4-methylbenzyl alcohol (pH 5.5, 37°C) [Chen 1996]; 2.2 mM for 1-Heptanol (pH 5.5, 37°C) [Chen 1996]; 4.3 mM for 1-Hexanol (pH 5.5, 37°C) [Chen 1996]; 4.5 mM for cis-4-methylcyclohexanol (pH 5.5, 37°C) [Chen 1996]; 4.7 mM for (R)-(-)-2-heptanol (pH 5.5, 37°C) [Chen 1996]; 4.9 mM for (S)-(+)-2-heptanol (pH 5.5, 37°C) [Chen 1996]; 5.1 mM for trans-4-methylcyclohexanol (pH 5.5, 37°C) [Chen 1996]; 7.2 mM for 4-heptanol (pH 5.5, 37°C) [Chen 1996]; 19.2 mM for 1-Pentanol (pH 5.5, 37°C) [Chen 1996]; 24.6 mM for 2-methyl-2-hexanol (pH 5.5, 37°C) [Chen 1996]; 25.8 mM for benzyl alcohol (pH 5.5, 37°C) [Chen 1996]; 26.8 mM for 1-methylcyclohexanol (pH 5.5, 37°C) [Chen 1996]; 40.3 mM for 3-ethyl-3-pentanol (pH 5.5, 37°C) [Chen 1996]; 106 mM for 1-butanol (pH 5.5, 37°C) [Chen 1996]; 610 mM for 1-propanol (pH 5.5, 37°C) [Chen 1996]; 0.00063 mM for 3beta,20beta-pregnenediol (pH 7.5, 37°C) [Rearick 2001]; 0.0016 mM for pregnenolone (pH 7.5, 37°C) [Rearick 2001]; 0.0025 mM for cholesterol (pH 7.5, 37°C) [Rearick 2001]; 0.0086 mM for dehydroepiandrosterone (pH 7.5, 37°C) [Rearick 2001]; 0.15 mM for (R)-(+)-1-phenyl-1-heptanol (pH 7.0, 37°C) [Sheng 2001]; 0.31 mM for (S)-(-)-1-phenyl-1-heptanol (pH 7.0, 37°C) [Sheng 2001]; 0.72 mM for 7-hydroxymethyl-12-methylbenz[a]anthracene (pH 7.0, 37°C) [Sheng 2001]; 0.96 mM for (R)-(+)-1-naphthyl-1-ethanol (pH 7.0, 37°C) [Sheng 2001]; steady-state kinetic analysis of recombinant isozymes SULT2B1a and SULT2B1b [Kohjitani 2005]; 0.0017 mM for cholesterol (pH 7.5, 37°C, recombinant isozyme SULT2B1b) [Kohjitani 2005]; 0.0089 mM for pregnenolone (pH 7.5, 37°C, recombinant isozyme SULT2B1a) [Kohjitani 2005]; 0.0179 mM for dehydroepiandrosterone (pH 7.5, 37°C, recombinant isozyme SULT2B1a) [Kohjitani 2005]
kcat in Rattus norvegicus: 0.0833 s-1 for methanol (pH 7.5, 37°C) [Lyon 1980]; 0.133 s-1 for aldosterone (pH 7.5, 37°C) [Lyon 1980]; 0.15 s-1 for cortisone (pH 7.5, 37°C cosubstrate ethanol) [Lyon 1980]; 0.167 s-1 for estriol (pH 7.5, 37°C) [Lyon 1980]; 0.183 s-1 for 1-propanol (pH 7.5, 37°C) [Lyon 1980]; 0.183 s-1 for cortisol (pH 7.5, 37°C) [Lyon 1980]; 0.183 s-1 for 11-deoxycorticosterone (pH 7.5, 37°C) [Lyon 1980]; 0.217 s-1 for 2-propanol (pH 7.5, 37°C) [Lyon 1980]; 0.283 s-1 for 1-butanol (pH 7.5, 37°C) [Lyon 1980]; 0.417 s-1 for 1-Hexanol (pH 7.5, 37°C) [Lyon 1980]; 0.417 s-1 for 3-methyl-1-butanol (pH 7.5, 37°C) [Lyon 1980]; 0.45 s-1 for 1-Pentanol (pH 7.5, 37°C) [Lyon 1980]; 0.467 s-1 for testosterone (pH 7.5, 37°C) [Lyon 1980]; 0.583 s-1 for beta-estradiol (pH 7.5, 37°C) [Lyon 1980]; 2 s-1 for 3beta-hydroxyandrost-5-ene-17-one (pH 7.5, 37°C) [Lyon 1980]
Specific activity in Rattus norvegicus: 0.01716 µmol/min/mg [Ryan 1976]; 0.11 µmol/min/mg (substrate estradiol) [Lyon 1980]; 0.15 µmol/min/mg (substrate n-butanol) [Lyon 1980]; 0.57 µmol/min/mg [Lyon 1981]; 0.088 µmol/min/mg [Chen 1996]; 0.0084 µmol/min/mg [Rearick 2001]; continuous fluorimetric assay for alcohol sulfotransferase whoses sensitivity is comparable to that of the end-point radioactive assay. Assay procedure can be adapted for high-throughput assay using a microplate reader [Chen 2005]

References:
[Suzuki 2003] Suzuki, T.; Nakata, T.; Miki, Y.; Kaneko, C.; Moriya, T.; Ishida, T.; Akinaga, S.; Hirakawa, H.; Kimura, M.; Sasano, H. Estrogen sulfotransferase and steroid sulfatase in human breast carcinoma (2003), Cancer Res., 63, 2762-2770.
[Ryan 1976] Ryan, R.A.; Carroll, J. Studies on a 3beta-hydroxysteroid sulphotransferase from rat liver (1976), Biochim. Biophys. Acta, 429, 391-401.
[Lyon 1980] Lyon, E.S.; Jakoby, W.B. The identity of alcohol sulfotransferases with hydroxysteroid sulfotransferases (1980), Arch. Biochem. Biophys., 202, 474-481.
[Lyon 1981] Lyon, E.S.; Marcus, C.J.; Wang, J.L.; Jakoby, W.B. Hydroxysteroid sulfotransferase (1981), Methods Enzymol., 77, 206-213.
[Comer 1993] Comer, K.A.; Falany, J.L.; Falany, C.N. Cloning and expression of human liver dehydroepiandrosterone sulphotransferase (1993), Biochem. J., 289, 233-240.
[Barker 1994] Barker, E.V.; Hume, R.; Hallas, A.; Coughtrie, W.H. Dehydroepiandrosterone sulfotransferase in the developing human fetus: quantitative biochemical and immunological characterization of the hepatic, renal, and adrenal enzymes (1994), Endocrinology, 134, 982-989.
[Falany 1995] Falany, C.N.; Comer, K.A.; Dooley, T.P.; Glatt, H. Human dehydroepiandrosterone sulfotransferase. Purification, molecular cloning, and characterization (1995), Ann. N. Y. Acad. Sci., 774, 59-72.
[Chen 1996] Chen, G.; Banoglu, E.; Duffel, M.W. Influence of substrate structure on the catalytic efficiency of hydroxysteroid sulfotransferase STa in the sulfation of alcohols (1996), Chem. Res. Toxicol., 9, 67-74.
[Strott 1996] Strott, C.A. Steroid sulfotransferases (1996), Endocr. Rev., 17, 670-697.
[Kudlacek 1997] Kudlacek, P.E.; Clemens, D.L.; Halgard, C.M.; Anderson, R.J. Characterization of recombinant human liver dehydroepiandrosterone sulfotransferase with minoxidil as the substrate (1997), Biochem. Pharmacol., 53, 215-221.
[Li 1999] Li, X.; Anderson, R.J. Sulfation of iodothyronines by recombinant human liver steroid sulfotransferases (1999), Biochem. Biophys. Res. Commun., 263, 632-639.
[Narasaka 2000] Narasaka, T.; Moriya, T.; Endoh, M.; Suzuki, T.; Shizawa, S.; Mizokami, Y.; Matsuoka, T.; Sasano, H. 17Beta-hydroxysteroid dehydrogenase type 2 and dehydroepiandrosterone sulfotransferase in the human liver (2000), Endocr. J., 47, 697-705.
[Rearick 2001] Rearick, J.I.; Calhoun, E.S. Purification and characterization of cholesterol sulfotransferase from rat skin (2001), Biochem. Cell Biol., 79, 499-506.
[Sheng 2001] Sheng, J.J.; Duffel, M.W. Bacterial expression, purification, and characterization of rat hydroxysteroid sulfotransferase STa (2001), Protein Expr. Purif., 21, 235-242.
[Faucher 2002] Faucher, F.; Lacoste, L.; Luu-The, V. Human type 1 estrogen sulfotransferase: catecholestrogen metabolism and potential involvement in cancer promotion (2002), Ann. N. Y. Acad. Sci., 963, 221-228.
[Meloche 2002] Meloche, C.A.; Sharma, V.; Swedmark, S.; Andersson, P.; Falany, C.N. Sulfation of budesonide by human cytosolic sulfotransferase, dehydroepiandrosterone-sulfotransferase (DHEA-ST) (2002), Drug Metab. Dispos., 30, 582-585.
[Nishiyama 2002] Nishiyama, T.; Ogura, K.; Nakano, H.; Kaku, T.; Takahashi, E.; Ohkubo, Y.; Sekine, K.; Hiratsuka, A.; Kadota, S.; Watabe, T. Sulfation of environmental estrogens by cytosolic human sulfotransferases (2002), Drug Metab. Pharmacokinet., 17, 221-228.
[Rehse 2002] Rehse, P.H.; Zhou, M.; Lin, S.X. Crystal structure of human dehydroepiandrosterone sulphotransferase in complex with substrate (2002), Biochem. J., 364, 165-171.
[Chen 2005] Chen, W.T.; Liu, M.C.; Yang, Y.S. Fluorometric assay for alcohol sulfotransferase (2005), Anal. Biochem., 339, 54-60.
[Apak 2004] Apak, T.I.; Duffel, M.W. Interactions of the stereoisomers of alpha-hydroxytamoxifen with human hydroxysteroid sulfotransferase SULT2A1 and rat hydroxysteroid sulfotransferase STa (2004), Drug Metab. Dispos., 32, 1501-1508.
[Kohjitani 2005] Kohjitani, A.; Fuda, H.; Hanyu, O.; Strott, C.A. Cloning, characterization and tissue expression of rat SULT2B1a and SULT2B1b steroid/sterol sulfotransferase isoforms: Divergence of the rat SULT2B1 gene structure from orthologous human and mouse genes (2005), Gene, 367, 66-73.
[Stanley 2005] Stanley, E.L.; Hume, R.; Coughtrie, M.W.H. Expression profiling of human fetal cytosolic sulfotransferases involved in steroid and thyroid hormone metabolism and in detoxification (2005), Mol. Cell. Endocrinol., 240, 32-42.
[Fang 2005] Fang, H.L.; Strom, S.C.; Cai, H.; Falany, C.N.; Kocarek, T.A.; Runge-Morris, M. Regulation of human hepatic hydroxysteroid sulfotransferase gene expression by the peroxisome proliferator-activated receptor alpha transcription factor (2005), Mol. Pharmacol., 67, 1257-1267.
[He 2006] He, D.; Falany, C.N. Characterization of proline-serine-rich carboxyl terminus in human sulfotransferase 2B1b: immunogenicity, subcellular localization, kinetic properties, and phosphorylation (2006), Drug Metab. Dispos., 34, 1749-1755.
[Meinl 2006] Meinl, W.; Pabel, U.; Osterloh-Quiroz, M.; Hengstler, J.G.; Glatt, H. Human sulphotransferases are involved in the activation of aristolochic acids and are expressed in renal target tissue (2006), Int. J. Cancer, 118, 1090-1097.
[Fuda 2007] Fuda, H.; Javitt, N.B.; Mitamura, K.; Ikegawa, S.; Strott, C.A. Oxysterols are substrates for cholesterol sulfotransferase (2007), J. Lipid Res., 48, 1343-1352.
[Ji 2007] Ji, Y.; Moon, I.; Zlatkovic, J.; Salavaggione, O.E.; Thomae, B.A.; Eckloff, B.W.; Wieben, E.D.; Schaid, D.J.; Weinshilboum, R.M. Human hydroxysteroid sulfotransferase SULT2B1 pharmacogenomics: gene sequence variation and functional genomics (2007), J. Pharmacol. Exp. Ther., 322, 529-540.
[Falany 2006] Falany, C.N.; He, D.; Dumas, N.; Frost, A.R.; Falany, J.L. Human cytosolic sulfotransferase 2B1: isoform expression, tissue specificity and subcellular localization (2006), J. Steroid Biochem. Mol. Biol., 102, 214-221.
[Allali-Hassani 2007] Allali-Hassani, A.; Pan, P.W.; Dombrovski, L.; Najmanovich, R.; Tempel, W.; Dong, A.; Loppnau, P.; Martin, F.; Thonton, J.; Edwards, A.M.; Bochkarev, A.; Plotnikov, A.N.; Vedadi, M.; Arrowsmith, C.H. Structural and chemical profiling of the human cytosolic sulfotransferases (2007), PLoS Biol., 5, 1063-1078.
[Chen 2007] Chen, X.; Zhang, J.; Baker, S.M.; Chen, G. Human constitutive androstane receptor mediated methotrexate induction of human dehydroepiandrosterone sulfotransferase (hSULT2A1) (2007), Toxicology, 231, 224-233.
[Gulcan 2008] Gulcan, H.O.; Liu, Y.; Duffel, M.W. Pentachlorophenol and other chlorinated phenols are substrates for human hydroxysteroid sulfotransferase hSULT2A1 (2008), Chem. Res. Toxicol., 21, 1503-1508.
[Harris 2007] Harris, R.; Turan, N.; Kirk, C.; Ramsden, D.; Waring, R. Effects of endocrine disruptors on dehydroepiandrosterone sulfotransferase and enzymes involved in PAPS synthesis: genomic and nongenomic pathways (2007), Environ. Health Perspect., 115 Suppl 1, 51-54.
[Fang 2007] Fang, H.L.; Strom, S.C.; Ellis, E.; Duanmu, Z.; Fu, J.; Duniec-Dmuchowski, Z.; Falany, C.N.; Falany, J.L.; Kocarek, T.A.; Runge-Morris, M. Positive and negative regulation of human hepatic hydroxysteroid sulfotransferase (SULT2A1) gene transcription by rifampicin: roles of hepatocyte nuclear factor 4alpha and pregnane X receptor (2007), J. Pharmacol. Exp. Ther., 323, 586-598.
[Lu 2008] Lu, L.Y.; Hsieh, Y.C.; Liu, M.Y.; Lin, Y.H.; Chen, C.J.; Yang, Y.S. Identification and characterization of two amino acids critical for the substrate inhibition of human dehydroepiandrosterone sulfotransferase (SULT2A1) (2008), Mol. Pharmacol., 73, 660-668.
[Reich 2007] Reich, O.; Singer, C.; Hudelist, G.; Regauer, S. Estrogen sulfotransferase expression in endometrial stromal sarcomas: an immunohistochemical study (2007), Pathol. Res. Pract., 203, 85-87.
[Yang 2013] Yang, X.; Xu, Y.; Guo, F.; Ning, Y.; Zhi, X.; Yin, L.; Li, X. Hydroxysteroid sulfotransferase SULT2B1b promotes hepatocellular carcinoma cells proliferation in vitro and in vivo (2013), PLoS ONE, 8, e60853.
[Maiti 2015] Maiti, S.; Chen, G. Ethanol up-regulates phenol sulfotransferase (SULT1A1) and hydroxysteroid sulfotransferase (SULT2A1) in rat liver and intestine (2015), Arch. Physiol. Biochem., 121, 68-74.
[Ekuase 2014] Ekuase, E.J.; Lehmler, H.J.; Robertson, L.W.; Duffel, M.W. Binding interactions of hydroxylated polychlorinated biphenyls (OHPCBs) with human hydroxysteroid sulfotransferase hSULT2A1 (2014), Chem. Biol. Interact., 212, 56-64.
[Shao 2015] Shao, X.; Li, J.; Wang, S.; Chen, G.; Xu, J.; Ji, X.; Li, L.; Lu, W.; Zhou, T. Exogenous dopamine induces dehydroepiandrosterone sulfotransferase (rSULT2A1) in rat liver and changes the pharmacokinetic profile of moxifloxacin in rats (2015), Drug Metab. Pharmacokinet., 30, 97-104.
[Ekuase 2016] Ekuase, E.J.; van t Erve, T.J.; Rahaman, A.; Robertson, L.W.; Duffel, M.W.; Luthe, G. Mechanistic insights into the specificity of human cytosolic sulfotransferase 2A1 (hSULT2A1) for hydroxylated polychlorinated biphenyls through the use of fluoro-tagged probes (2016), Environ. Sci. Pollut. Res. Int., 23, 2119-2127.
[Rizner 2016a] Rizner, T.L. The important roles of steroid sulfatase and sulfotransferases in gynecological diseases (2016), Front. Pharmacol., 7, 30.
[Zhang 2016] Zhang, L.; Kurogi, K.; Liu, M.; Schnapp, A.; Williams, F.; Sakakibara, Y.; Suiko, M.; Liu, M. Sulfation of benzyl alcohol by the human cytosolic sulfotransferases (SULTs): A systematic analysis (2016), J. Appl. Toxicol., 36, 1090-1094.
[Bansal 2016] Bansal, S.; Lau, A.J. Human liver cytosolic sulfotransferase 2A1-dependent dehydroepiandrosterone sulfation assay by ultra-high performance liquid chromatography-tandem mass spectrometry (2016), J. Pharm. Biomed. Anal., 120, 261-269.
[Zhu 2019] Zhu, J.; Qi, R.; Liu, Y.; Zhao, L.; Han, W. Mechanistic insights into the effect of ligands on structural stability and selectivity of sulfotransferase 2A1 (SULT2A1) (2019), ACS Omega, 4, 22021-22034 .
[Sun 2020] Sun, Y.; Machalz, D.; Wolber, G.; Parr, M.; Bureik, M. Functional expression of all human sulfotransferases in fission yeast, assay development, and structural models for isoforms SULT4A1 and SULT6B1 (2020), Biomolecules, 10, 1-17 .
[Yip 2018] Yip, C.K.Y.; Bansal, S.; Wong, S.Y.; Lau, A.J. Identification of galeterone and abiraterone as inhibitors of dehydroepiandrosterone sulfonation catalyzed by human hepatic cytosol, SULT2A1, SULT2B1b, and SULT1E1 (2018), Drug Metab. Dispos., 46, 470-482 .
[Parker 2018] Parker, V.S.; Squirewell, E.J.; Lehmler, H.J.; Robertson, L.W.; Duffel, M.W. Hydroxylated and sulfated metabolites of commonly occurring airborne polychlorinated biphenyls inhibit human steroid sulfotransferases SULT1E1 and SULT2A1 (2018), Environ. Toxicol. Pharmacol., 58, 196-201 .
[Rizner 2016b] Rizner, T.L. The important roles of steroid sulfatase and sulfotransferases in gynecological diseases (2016), Front. Pharmacol., 7, 30 .
[Feng 2017] Feng, L.; Yuen, Y.L.; Xu, J.; Liu, X.; Chan, M.Y.; Wang, K.; Fong, W.P.; Cheung, W.T.; Lee, S.S. Identification and characterization of a novel PPARalpha-regulated and 7alpha-hydroxyl bile acid-preferring cytosolic sulfotransferase mL-STL (Sult2a8) (2017), J. Lipid Res., 58, 1114-1131 .
[Bansal 2019] Bansal, S.; Lau, A.J. Inhibition of human sulfotransferase 2A1-catalyzed sulfonation of lithocholic acid, glycolithocholic acid, and taurolithocholic acid by selective estrogen receptor modulators and various analogs and metabolites (2019), J. Pharmacol. Exp. Ther., 369, 389-405 .
[Vickman 2019] Vickman, R.E.; Yang, J.; Lanman, N.A.; Cresswell, G.M.; Zheng, F.; Zhang, C.; Doerge, R.W.; Crist, S.A.; Mesecar, A.D.; Hu, C.D.; Ratliff, T.L. Cholesterol sulfotransferase SULT2B1b modulates sensitivity to death receptor ligand TNFalpha in castration-resistant prostate cancer (2019), Mol. Cancer Res., 17, 1253-1263 .
[Bi 2018] Bi, Y.; Shi, X.; Zhu, J.; Guan, X.; Garbacz, W.G.; Huang, Y.; Gao, L.; Yan, J.; Xu, M.; Ren, S.; Ren, S.; Liu, Y.; Ma, X.; Li, S.; Xie, W. Regulation of cholesterol sulfotransferase SULT2B1b by hepatocyte nuclear factor 4alpha constitutes a negative feedback control of hepatic gluconeogenesis (2018), Mol. Cell. Biol., 38, e00654-17 .